Nudt8 (MGI:MGI:1913637)
GO-CAM causal activity model. Organism: Mus musculus.

Annotated activities:
- Nudt8 has no recorded biological process [no data found: GO_REF:0000015]
Other statements:
- Nudt8 (located in mitochondrion (part of brain)) [high throughput direct assay: PMID 14651853]
- Nudt8 (located in mitochondrion (part of heart)) [high throughput direct assay: PMID 14651853]
- Nudt8 (located in mitochondrion (part of liver)) [high throughput direct assay: PMID 14651853]
- Nudt8 (located in mitochondrion (part of metanephros)) [high throughput direct assay: PMID 14651853]
- Nudt8 (located in mitochondrion) [high throughput direct assay: PMID 18614015]